Protein complexes predicted from mass spectrometry experiments, hu.MAP 3.0, confidence level 1 of 6 (1 is the highest)
Organism: Homo sapiens

Complex 04280.1: UNC119B, PDE9A, PRKG2, UNC119, CYS1, RNF34, RSPRY1, PSKH2, CFAP74, PALD1, LZTS1
Complex 04281.1: AP3B1, CWC27
Complex 04282.1: USP33, APBA2, USP20
Complex 04283.1: C9JHY2, KANSL3
Complex 04284.1: PTGER3, PLEKHH3, PLCB1
Complex 04285.1: TRIM23, ZNF672, REPIN1
Complex 04286.1: RAPGEF6, PTPN23
Complex 04287.1: TSPAN1, LRTM2, ALG14
Complex 04288.1: RNF123, UBAC1
Complex 04289.1: TOMM5, TOMM40L, TMEM125, TOMM6, TOMM7
Complex 04290.1: GSR, ACLY, GPX7, THYN1
Complex 04291.1: TAF5L, ATXN7L3, TADA2B, SUPT20H, ENY2, ATXN7L1, USP22
Complex 04292.1: MAST3, PSG4, PSG3
Complex 04293.1: H2BC12, FARS2, H1-2, RPS10, RPS20, BMS1, PURB
Complex 04294.1: COG7, ATP7A, COG2, PKN1, COG1, COG3, COG8, COG4, COG5, COG6
Complex 04295.1: PNMA6A, ZCCHC12, PNMA1, MOAP1
Complex 04296.1: NECAB1, RNF138, NECAB3
Complex 04297.1: SNX25, GJA3
Complex 04298.1: SPRY2, CAV3, SARM1, MAP7D3, ANKRD13C
Complex 04299.1: PAX6, KCNC3, TNS1
Complex 04300.1: ZC3H7A, BIRC7
Complex 04301.1: PIP4K2B, PLCD3, PIP4K2C
Complex 04302.1: FOS, ETV5, ETV1, FOSB, DET1, STK40, COP1, TRIB2, TRIB1
Complex 04303.1: ACYP2, IMPDH1, QTGAL, RIMKLA, PAQR4, ARRDC2, SLC25A44, TRIM6, SETD4, MOK
Complex 04304.1: MEN1, CYP4X1
Complex 04305.1: CDCA8, INCENP
Complex 04306.1: HELZ, WDR90, CELA1
Complex 04307.1: SH2D1B, SIRPA, SIRPB1, SIRPG
Complex 04308.1: ACKR2, PRELP, TTC39A
Complex 04309.1: TOR1A, TOR2A
Complex 04310.1: TGM5, MOGAT3
Complex 04311.1: AP1G1, AP1G2, AP1S1, AP1B1, MEA1, AFTPH, AP1S3, AP1M1, KIF13A, HEATR5B, SYNRG, AP1M2
Complex 04312.1: WIPI1, DNASE2B
Complex 04313.1: MEF2A, Q02080, MEF2C, MEF2D
Complex 04314.1: STAT1, STAT2
Complex 04315.1: GPC4, GPC1, TGFBR3, CEACAM7, HBEGF
Complex 04316.1: NAP1L1, NAP1L4
Complex 04317.1: ALDOA, ALDOB, ALDOC, TREML1
Complex 04318.1: SEC22A, CGREF1
Complex 04319.1: ZNF28, ZNF7, MAPK6, ZNF468, MAPKAPK5
